Dimethylallyl diphosphate biosynthesis in Escherichia coli O6:K15:H31 (strain 536 / UPEC)

Class: Isoprenoid biosynthesis

Sub-pathway: dimethylallyl diphosphate from (2E)-4-hydroxy-3-methylbutenyl diphosphate
Step 1 of 1: 4-hydroxy-3-methylbut-2-enyl diphosphate reductase, gene ispH (ECP_0027), UniProt Q0TLW2, EC 1.17.7.4
  isopentenyl diphosphate + 2 oxidized [2Fe-2S]-[ferredoxin] + H2O = (2E)-4-hydroxy-3-methylbut-2-enyl diphosphate + 2 reduced [2Fe-2S]-[ferredoxin] + 2 H(+) [RHEA:24488]
  dimethylallyl diphosphate + 2 oxidized [2Fe-2S]-[ferredoxin] + H2O = (2E)-4-hydroxy-3-methylbut-2-enyl diphosphate + 2 reduced [2Fe-2S]-[ferredoxin] + 2 H(+) [RHEA:24825]
  Cofactors: [4Fe-4S] cluster
  Evidence for the pathway: by sequence model

Sub-pathway: dimethylallyl diphosphate from isopentenyl diphosphate
Step 1 of 1: Isopentenyl-diphosphate Delta-isomerase, gene idi (ECP_2882), UniProt Q0TDW3, EC 5.3.3.2
  isopentenyl diphosphate = dimethylallyl diphosphate [RHEA:23284]
  Cofactors: Mg(2+), Mn(2+)
  Location: Cytoplasm
  Function: Catalyzes the 1,3-allylic rearrangement of the homoallylic substrate isopentenyl (IPP) to its highly electrophilic allylic isomer, dimethylallyl diphosphate (DMAPP).
  Evidence for the pathway: by sequence model
